SynGO synapse annotation of Asic1
GO-CAM causal activity model. Organism: Mus musculus.
Rationale: "ASIC1a Increased the Density of Dendritic Spines. While examining ASIC1a localization, we were surprised to find that transfecting hippocampal slice neurons with ASIC1a increased spine density >20% (Fig. 2). As an additional test, we studied hippocampal slices from ASIC1a transgenic mice and observed a similar increased spine density (Fig. 2). In contrast to the effects of ASIC1a, expressing ASIC2a, which is highly homologous to ASIC1a but much less pH-sensitive, failed to alter spine density (Fig. 2B)." Figure 3: Reducing ASIC1a decreased spine density. Figure 7: The CaMKII inhibitory peptide AIP inhibited the ASIC1a-induced increase in spine density.. Experimental description: Results: "As an additional test, we studied hippocampal slices from ASIC1a transgenic mice and observed a similar increased spine density (Fig. 2)."
Gene products: Asic1

Annotated activities:
1. activity of Asic1 [cell-based assay, confocal microscopy, knockout, over expression analysis: PMID 17060608]
   part of: regulation of postsynapse assembly (occurs in glutamatergic synapse (part of hippocampal formation)) [PMID 17060608]